PKR1 (SGD:S000004730)
GO-CAM causal activity model. Organism: Saccharomyces cerevisiae S288C.

Annotated activities:
- PKR1 has no recorded molecular function [no data found: GO_REF:0000015]
- PKR1 acts in vacuolar proton-transporting V-type ATPase complex assembly [mutant phenotype: PMID 16926153]
Other statements:
- PKR1 (located in endoplasmic reticulum membrane) [direct assay: PMID 16926153]
- PKR1 (located in endoplasmic reticulum) [high throughput direct assay: PMID 26928762]